AMP biosynthesis via salvage pathway in Streptococcus agalactiae serotype Ia (strain ATCC 27591 / A909 / CDC SS700)

Class: Purine metabolism

Sub-pathway: AMP from ADP
Step 1 of 1: Adenylate kinase, gene adk (SAK_0112), UniProt Q3K3U8, EC 2.7.4.3
  AMP + ATP = 2 ADP [RHEA:12973]
  Location: Cytoplasm
  Evidence for the pathway: by sequence model

Sub-pathway: AMP from adenine
Step 1 of 1: Adenine phosphoribosyltransferase, gene apt (SAK_1292), UniProt Q3K0P8, EC 2.4.2.7
  AMP + diphosphate = 5-phospho-alpha-D-ribose 1-diphosphate + adenine [RHEA:16609]
  Location: Cytoplasm
  Function: Catalyzes a salvage reaction resulting in the formation of AMP, that is energically less costly than de novo synthesis.
  Evidence for the pathway: by sequence model
